MNXR131214: peptidyl-dipeptidase A

Reaction: furanacryloyl-L-Phe + glycylglycine = furanacryloyl-L-Phe-Gly-Gly + H2O
Not balanced or not checked.
EC numbers: 3.4.15.1 (peptidyl-dipeptidase A)

The same reaction in each source database:
- SABIO-RK 12308: H2O + furanacryloyl-L-Phe-Gly-Gly = Gly-Gly + furanacryloyl-L-Phe
